GINsim logical model, repository Karinaovedal/Master-thesis: Macrophage_model


Species
- IFNg: levels 0-1; fixed. Interferon gamma external stimulus.  Type II interferons. Antiviral activity. Macrophage activator
- IFNgR: levels 0-1. Interferon gamma receptor  Protein complex. Heterodimer receptor
- P2R: levels 0-1. Purinergic P2 receptor 4 and 7. (P2RX4 and P2RX7)  Receptor for ATP that acts as a ligand-gated ion channel. ATP-based intercellular communication is mediated by P2X4 and P2X7 receptors and is a feature of pro-inflammatory macrophages. In terms of functional significance, ATP signaling is required for efficient phagocytosis of pathogen-derived molecules and apoptotic cells.[1]
- GMCSF: levels 0-1; fixed. Granulocyte-macrophage colony-stimulating factor external stimulus  Stimulates the growth and differentiation of hematopoietic precursor cells from various lineages, including granulocytes, macrophages, eosinophils and erythrocytes.
- CSF2RA: levels 0-1. Granulocyte-macrophage colony-stimulating factor receptor subunit alpha  Receptor subunit alpha. The receptor consists of two subunits, a low affinity binding α-subunit and a β-subunit responsible for signal transduction.
- IL6_e: levels 0-1; fixed. Interleukin-6 external stimuli  It is a potent inducer of the acute phase response. Plays an essential role in the final differentiation of B-cells into Ig-secreting cells Involved in lymphocyte and monocyte differentiation
- IL6R: levels 0-1. Interleukin-6 receptor  Receptor with two subunits. Signal-transducing complex. The beta subunit is the one that connects the cascade down.
- IL1b_e: levels 0-1; fixed. Interleukine 1 beta external stimulus  Control proinflammatory reactions in response to tissue injury by PAMPs or DAMPs. Induce the mRNA expression of different genes
- IL1R: levels 0-1. Interleukine 1 beta receptor  Receptor for IL1A, IL1B and IL1RN. Mediates interleukin-1-dependent activation of NF-kappa-B, MAPK and other pathways.
- LPS: levels 0-1; fixed. Lipopolysaccharide external stimulus  Membrane component of Gram negative bacteria. Inducer of the innate immune response.
- TLR4: levels 0-1. Toll-like receptor 4  Cooperates with LY96 and CD14 to mediate the innate immune response to bacterial lipopolysaccharide (LPS) (PubMed:27022195). Acts via MYD88, TIRAP and TRAF6, leading to NF-kappa-B activation, cytokine secretion and the inflammatory response (PubMed:9237759, PubMed:10835634, PubMed:27022195).
- IC: levels 0-1; fixed. Immune complexes external stimulus  Molecule formed from the integral binding of an antibody to a soluble antigen.
- FCGR: levels 0-1. High affinity immunoglobulin gamma. Fc receptor for IgG (FcγRs)  Mediates both activatory and suppressive responses by transducing their ligand-binding signal through either an endogenous cytoplasmic ITAM or ITIM motif, respectively.
- IL4: levels 0-1; fixed. Interleukin-4 external stimulus  Participates in at least several B-cell activation processes as well as of other cell types (PubMed:3016727). It also regulates the expression of the low affinity Fc receptor for IgE (CD23) on both lymphocytes and monocytes.
- IL4RA: levels 0-1. Interleukin-4 receptor subunit alpha  Receptor for both interleukin 4 and interleukin 13. Couples to the JAK1/2/3-STAT6 pathway. The IL4 response is involved in promoting Th2 differentiation. The IL4/IL13 responses are involved in regulating IgE production and, chemokine and mucus production at sites of allergic inflammation.
- IL13: levels 0-1; fixed. Interleukin-13 external stimulus  Inhibits inflammatory cytokine production (PubMed:8096327). Synergizes with IL2 in regulating interferon-gamma synthesis (PubMed:8096327). May be critical in regulating inflammatory and immune responses (PubMed:8096327, PubMed:8097324). Positively regulates IL31RA expression in macrophages (By similarity)
- IL10_e: levels 0-1; fixed. Interleukin-10 external stimulus  Regulatory cytokine. Anti-inflammatory functions
- IL10R: levels 0-1. Interleukin-10 receptor  Heterotetrameric protein complex
- PGE2_e: levels 0-1; fixed. Prostaglandin E2 (PGE2)  Prostaglandin E2 (PGE2) is a prostanoid fatty acid derivative of arachidonic acid whose synthesis can be blocked by corticosteroids or by nonsteroidal anti-inflammatory drugs (NSAIDs). It is produced by a wide variety of tissues and is elevated in many bodily fluids during inflammation. [1]
- EP4R: levels 0-1. Prostaglandin E2 receptor EP4 subtype  Receptor for prostaglandin E2 (PGE2). The activity of this receptor is mediated by G(s) proteins that stimulate adenylate cyclase. [1]
- STAT5: levels 0-1. Signal transducer and activator of transcription 5  STAT family. There are two STAT5 proteins that are encoded for by separate genes. STATs 5A and 5B have both redundant and non-redundant functions that include the modulation of cell differentiation, lipid mobilization, lymphocyte development, and oncogenesis.
- STAT1: levels 0-1. Signal transducer and activator of transcription 1  STAT family. Mediates cellular responses to interferons (IFN type 1 and type 2)
- IRF5: levels 0-1. Interferon regulatory factor 5  Transcription factor involved in the induction of interferons IFNA and INFB and inflammatory cytokines upon virus infection
- IRF3: levels 0-1. Interferon regulatory factor 3  Key transcriptional regulator of type I interferon (IFN)-dependent immune responses
- IFNb: levels 0-1. Interferon beta  Type I interferons. Antiviral response. Down-regulates T-cell activation. Decreases the expression of IL-12 and promotes the expression of anti-inflammatory cytokines like IL-27 by macrophages. (Baccala et al., 2005).
- NFkB: levels 0-1. Nuclear factor NF-kappa-B  Homo- or heterodimeric complex. Endpoint of a series of signal transduction events. DNA-binding transcription factor activity, RNA polymerase II-specific
- RelA: levels 0-1. Transcription factor p65  Nuclear factor NF-kappa-B p65 subunit. The NF-kappa-B heterodimeric RelA-NFKB1 and RelA-REL complexes function as transcriptional activators.
- IL1a: levels 0-1. Interleukin-1 alpha  Produced by activated macrophages, IL-1 stimulates thymocyte proliferation by inducing IL-2 release, B-cell maturation and proliferation, and fibroblast growth factor activity.
- IFNa: levels 0-1. Interferon alpha  Produced by macrophages, IFN-alpha have antiviral activities.
- iNOS: levels 0-1. Nitric oxide synthase, inducible  Produces nitric oxide (NO) which is a messenger molecule with diverse functions throughout the body (PubMed:7531687, PubMed:7544004). In macrophages, NO mediates tumoricidal and bactericidal actions.
- IL1b: levels 0-1. Interleukine 1 beta  Control proinflammatory reactions in response to tissue injury by PAMPs or DAMPs. Induce the mRNA expression of different genes
- TNFa: levels 0-1. Tumor necrosis factor alpha  It is mainly secreted by macrophages and can induce cell death of certain tumor cell lines
- IL12: levels 0-1. Interleukin-12
- CCL4: levels 0-1. C-C motif chemokine 4 / Macrophage inflammatory protein 1-beta  Monokine with inflammatory and chemokinetic properties.
- CCL2: levels 0-1. C-C motif chemokine 2 / Monocyte chemoattractant protein 1  Acts as a ligand for C-C chemokine receptor CCR2 (PubMed:9837883, PubMed:10587439, PubMed:10529171). Signals through binding and activation of CCR2 and induces a strong chemotactic response and mobilization of intracellular calcium ions (PubMed:9837883, PubMed:10587439).
- CD80: levels 0-1. T-lymphocyte activation antigen CD80
- CCR7: levels 0-1. C-C chemokine receptor type 7
- TBK1: levels 0-1. Serine/threonine-protein kinase TBK1  Serine/threonine kinase that plays an essential role in regulating inflammatory responses to foreign agents. Following activation of toll-like receptors by viral or bacterial components, associates with TRAF3 and TANK and phosphorylates interferon regulatory factors (IRFs) IRF3 and IRF7 as well as DDX3X.
- TRAF6: levels 0-1. TNF receptor-associated factor 6  E3 ubiquitin ligase. Leads to the activation of NF-kappa-B and JUN. Adapter protein that seems to play a role in signal transduction initiated via TNF receptor, IL-1 receptor and IL-17 receptor.
- JNK: levels 0-1. Mitogen-activated protein kinase 8 (MAPK8 / JNK1)  Serine/threonine-protein kinase involved in various processes such as cell proliferation, differentiation, migration, transformation and programmed cell death. [1]
- p38: levels 0-1. Mitogen-activated protein kinase 11  Serine/threonine kinase which acts as an essential component of the MAP kinase signal transduction pathway. MAPK11 is one of the four p38 MAPKs which play an important role in the cascades of cellular responses evoked by extracellular stimuli such as proinflammatory cytokines or physical stress leading to direct activation of transcription factors.
- MNK1: levels 0-1. MAP kinase-interacting serine/threonine-protein kinase 1 (MKNK1)  May play a role in the response to environmental stress and cytokines. [1]
- SOCS3: levels 0-1. Suppressor of cytokine signaling 3  SOCS3 is involved in negative regulation of cytokines that signal through the JAK/STAT pathway.
- AP1: levels 0-1. AP-1 complex  The AP complexes mediate both the recruitment of clathrin to membranes and the recognition of sorting signals within the cytosolic tails of transmembrane cargo molecules.
- IL6: levels 0-1. Interleukin-6  It is a potent inducer of the acute phase response. Plays an essential role in the final differentiation of B-cells into Ig-secreting cells Involved in lymphocyte and monocyte differentiation
- IL1Ra: levels 0-1. Interleukin-1 receptor antagonist protein  Inhibits the activity of interleukin-1 by binding to receptor IL1R1 and preventing its association with the coreceptor IL1RAP for signaling. Has no interleukin-1 like activity.
- ERK: levels 0-1. Extracellular signal-regulated kinase (ERK) / Mitogen-activated protein kinase (MAPK)  Essential component of the MAP kinase signal transduction pathway. MAPK1/ERK2 and MAPK3/ERK1 are the 2 MAPKs which play an important role in the MAPK/ERK cascade. Cell growth, adhesion, survival and differentiation through the regulation of transcription, translation, cytoskeletal rearrangements.
- PPARG: levels 0-1. Peroxisome proliferator-activated receptor gamma  Nuclear receptor that binds peroxisome proliferators such as hypolipidemic drugs and fatty acids. Once activated by a ligand, the nuclear receptor binds to DNA specific PPAR response elements (PPRE) and modulates the transcription of its target genes. Acts as a critical regulator of gut homeostasis by suppressing NF-kappa-B-mediated proinflammatory responses.
- JMJD3: levels 0-1. Lysine-specific demethylase 6B (KDM6B)  Involved in inflammatory response by participating in macrophage differentiation in case of inflammation by regulating gene expression and macrophage differentiation (PubMed:17825402).
- STAT6: levels 0-1. Signal transducer and activator of transcription 6  STAT family. Involved in IL4 and IL3-mediated signaling.
- SOCS1: levels 0-1. Suppressor of cytokine signaling 1  Involved in negative regulation of cytokines that signal through the JAK/STAT3 pathway.
- KLF4: levels 0-1. Krueppel-like factor 4  Transcription factor; can act both as activator and as repressor.
- IRF4: levels 0-1. Interferon regulatory factor 4  Transcriptional activator. Crucial controller of both IL-17 and IL-21 production.
- cMaf: levels 0-1. Transcription factor Maf  Acts as a transcriptional activator or repressor. Binds to the T-MARE (Maf response element) sites of lens-specific alpha- and beta-crystallin gene promoters.
- Arg1: levels 0-1. Arginase-1  Key element of the urea cycle converting L-arginine to urea and L-ornithine. Functions in L-arginine homeostasis in nonhepatic tissues characterized by the competition between nitric oxide synthase (NOS) and arginase for the available intracellular substrate arginine. Arginine metabolism is a critical regulator of innate and adaptive immune responses.
- CD200R: levels 0-1. Cell surface glycoprotein CD200 receptor 1  Inhibitory receptor for the CD200/OX2 cell surface glycoprotein. Limits inflammation by inhibiting the expression of proinflammatory molecules including TNF-alpha, interferons, and inducible nitric oxide synthase (iNOS) in response to selected stimuli.
- CCL18: levels 0-1. C-C motif chemokine 18  Attracts naive T-lymphocytes toward dendritic cells and activated macrophages in lymph nodes
- CCL17: levels 0-1. C-C motif chemokine 17  Chemotactic factor for T-lymphocytes but not monocytes or granulocytes.
- CCL22: levels 0-1. C-C motif chemokine 22  Chemotactic for monocytes, dendritic cells and natural killer cells.
- CD206: levels 0-1. Macrophage mannose receptor 1 MRC1 (CD206)  Mediates the endocytosis of glycoproteins by macrophages.
- IL10: levels 0-1. Interleukin-10 output  Regulatory cytokine. Anti-inflammatory functions
- STAT3: levels 0-1. Signal transducer and activator of transcription 3  Signal transducer and transcription activator that mediates cellular responses to interleukins, KITLG/SCF, LEP and other growth factors by DNA/protein binding
- TGFb: levels 0-1. Transforming growth factor beta-1 proprotein  Regulates activation of macrophages
- CD163: levels 0-1. Scavenger receptor cysteine-rich type 1 protein M130  Acute phase-regulated receptor involved in clearance and endocytosis of hemoglobin/haptoglobin complexes by macrophages and may thereby protect tissues from free hemoglobin-mediated oxidative damage.
- cPLA2a: levels 0-1. Cytosolic phospholipase A2 (PLA2G4A)  Selectively hydrolyzes arachidonyl phospholipids in the sn-2 position releasing arachidonic acid. Together with its lysophospholipid activity, it is implicated in the initiation of the inflammatory response. [1]
- PGE2: levels 0-1. Protaglandin E2 (PTGES2)  Isomerase that catalyzes the conversion of PGH2 into the more stable prostaglandin E2 (PGE2) [1]
- COX2: levels 0-1. Cytochrome c oxidase subunit 2  Component of the cytochrome c oxidase, the last enzyme in the mitochondrial electron transport chain which drives oxidative phosphorylation. [1]
- Ca2: levels 0-1. Calcium (2+)  Calcium ions (Ca2+) to communicate and drive intracellular processes often as a step in signal transduction. Ca2+ is important for cellular signalling, for once it enters the cytosol of the cytoplasm it exerts allosteric regulatory effects on many enzymes and proteins.
- Hepatocyte growth factor: symbol HGF_e; levels 0-1; fixed. Hepatocyte growth factor, external stimulus.
- cMET: levels 0-1. Receptor tyrosine kinase; hepatocyte growth factor receptor.  A single-pass transmembrane, disulfide-linked α/β heterodimer receptor.
- PI3K: levels 0-1. Phosphatidylinositol 3-kinase.  A complex containing the catalytic subunit PIK3C3
- Transforming growth factor beta-1: symbol TGFb_e; levels 0-1; fixed. Transforming growth factor beta-1 external stimulus.
- TGFR: levels 0-1. Transforming growth factor receptor. Consists of two transmembrane serine/threonine kinases, TGFR1 and TGFR2, and acts as a receptor for TGFb1, TGFb2 and TGFb3.
- SNAIL: levels 0-1. Transcription factor family.
- Vascular endothelial growth factor: symbol VEGF_e; levels 0-1; fixed. Vascular endothelial growth factor, external stimuli.
- Placental growth factor: symbol PlGF; levels 0-1; fixed. Placental growth factor, external stimuli.
- VEGFR: levels 0-1. Vascular endothelial growth factor receptor.
- PDL1: levels 0-1. Programmed cell death 1 ligand 1.
- VEGF: levels 0-1. Vascular endothelial growth factor.
- IL8: levels 0-1. Interleukin-8.
- IGF1: levels 0-1. Insulin-like growth factor 1.
- Insulin-like growth factor 1: symbol IGF1_e; levels 0-1; fixed
- IGF1R: levels 0-1. Insulin-like growth factor 1 receptor. Binds IGF-1 with high affinity.
- HGF: levels 0-1. Hepatocyte growth factor.

Logical rules
- IFNgR: level 1 if IFNg; otherwise 0
   inputs: IFNg (activates)
- P2R: level 1 if IFNg; otherwise 0
   inputs: IFNg (activates)
- CSF2RA: level 1 if GMCSF; otherwise 0
   inputs: GMCSF (activates)
- IL6R: level 1 if IL6_e and not SOCS3; otherwise 0
   inputs: SOCS3 (inhibits), IL6_e (activates)
- IL1R: level 1 if IL1b_e; otherwise 0
   inputs: IL1b_e (activates)
- TLR4: level 1 if LPS; otherwise 0
   inputs: LPS (activates)
- FCGR: level 1 if IC and LPS; otherwise 0
   inputs: LPS (activates), IC (activates)
- IL4RA: level 1 if IL4 or IL13 or IL6R; otherwise 0
   inputs: IL4 (activates), IL13 (activates), IL6R (activates)
- IL10R: level 1 if IL10_e; otherwise 0
   inputs: IL10_e (activates)
- EP4R: level 1 if PGE2_e; otherwise 0
   inputs: PGE2_e (activates)
- STAT5: level 1 if CSF2RA or IFNgR; otherwise 0
   inputs: CSF2RA (activates), IFNgR (activates)
- STAT1: level 1 if (IL6R or IFNgR or IRF5) and not (SOCS1 or STAT3 or PPARG or STAT6); otherwise 0
   inputs: STAT6 (inhibits), STAT3 (inhibits), IL6R (activates), PPARG (inhibits), IFNgR (activates), IRF5 (activates), SOCS1 (inhibits)
- IRF5: level 1 if (STAT5 or IFNgR or IRF3) and not IRF4; otherwise 0
   inputs: STAT5 (activates), IRF4 (inhibits), IFNgR (activates), IRF3 (activates)
- IRF3: level 1 if TBK1; otherwise 0
   inputs: TBK1 (activates)
- IFNb: level 1 if IRF3; otherwise 0
   inputs: IRF3 (activates)
- NFkB: level 1 if (RelA or TGFR) and not (PPARG or KLF4 or STAT6 or EP4R or cMET); otherwise 0
   inputs: STAT6 (inhibits), RelA (activates), TGFR (activates), PPARG (inhibits), cMET (inhibits), KLF4 (inhibits), EP4R (inhibits)
- RelA: level 1 if (IRF5 or SOCS3 or TNFa) and TRAF6 and not SOCS1; otherwise 0
   inputs: SOCS3 (activates), TRAF6 (activates), IRF5 (activates), TNFa (activates), SOCS1 (inhibits)
- IL1a: level 1 if NFkB and IRF5; otherwise 0
   inputs: IRF5 (activates), NFkB (activates)
- IFNa: level 1 if IRF5 and IRF3; otherwise 0
   inputs: IRF5 (activates), IRF3 (activates)
- iNOS: level 1 if STAT1 and NFkB and not PPARG; otherwise 0
   inputs: SNAIL (inhibits), PPARG (inhibits), STAT1 (activates), NFkB (activates)
- IL1b: level 1 if (NFkB and STAT1) or VEGFR; level 1 if NFkB and IRF5; otherwise 0
   inputs: IRF5 (activates), VEGFR (activates), STAT1 (activates), NFkB (activates)
- TNFa: level 1 if (IRF5 and NFkB) or VEGFR; level 1 if ERK; otherwise 0
   inputs: SNAIL (inhibits), IRF5 (activates), VEGFR (activates), ERK (activates), NFkB (activates)
- IL12: level 1 if NFkB and STAT1 and IRF5 and p38 and not ERK; otherwise 0
   inputs: SNAIL (inhibits), IRF5 (activates), STAT1 (activates), ERK (inhibits), NFkB (activates), p38 (activates)
- CCL4: level 1 if NFkB; otherwise 0
   inputs: NFkB (activates)
- CCL2: level 1 if STAT1 or NFkB; otherwise 0
   inputs: STAT1 (activates), NFkB (activates)
- CD80: level 1 if NFkB; otherwise 0
   inputs: SNAIL (inhibits), NFkB (activates)
- CCR7: level 1 if NFkB; otherwise 0
   inputs: NFkB (activates)
- TBK1: level 1 if TLR4; otherwise 0
   inputs: TLR4 (activates)
- TRAF6: level 1 if (IL1R or TLR4 or CSF2RA or TGFR) and not (SOCS3 and FCGR); otherwise 0
   inputs: TGFR (activates), SOCS3 (inhibits), CSF2RA (activates), TLR4 (activates), FCGR (inhibits), IL1R (activates)
- JNK: level 1 if TRAF6; otherwise 0
   inputs: TRAF6 (activates)
- p38: level 1 if TRAF6 or EP4R; otherwise 0
   inputs: TRAF6 (activates), EP4R (activates)
- MNK1: level 1 if ERK or p38; otherwise 0
   inputs: ERK (activates), p38 (activates)
- SOCS3: level 1 if (STAT3 or NFkB) and not STAT6; otherwise 0
   inputs: STAT6 (inhibits), STAT3 (activates), NFkB (activates)
- AP1: level 1 if p38 and not PPARG; otherwise 0
   inputs: PPARG (inhibits), p38 (activates)
- IL6: level 1 if AP1 and NFkB; otherwise 0
   inputs: AP1 (activates), NFkB (activates)
- IL1Ra: level 1 if p38 or STAT3; otherwise 0
   inputs: STAT3 (activates), p38 (activates)
- ERK: level 1 if (FCGR or TLR4 or cMET) and not (p38 or EP4R); otherwise 0
   inputs: TLR4 (activates), FCGR (activates), cMET (activates), p38 (inhibits), EP4R (inhibits)
- PPARG: level 1 if STAT6 and KLF4; otherwise 0
   inputs: STAT6 (activates), KLF4 (activates)
- JMJD3: level 1 if STAT6 or CSF2RA; otherwise 0
   inputs: STAT6 (activates), CSF2RA (activates)
- STAT6: level 1 if IL4RA or EP4R; otherwise 0
   inputs: IL4RA (activates), EP4R (activates)
- SOCS1: level 1 if STAT6; otherwise 0
   inputs: STAT6 (activates)
- KLF4: level 1 if STAT6; otherwise 0
   inputs: STAT6 (activates)
- IRF4: level 1 if (JMJD3 and STAT6) or IGF1R; otherwise 0
   inputs: STAT6 (activates), IGF1R (activates), JMJD3 (activates)
- cMaf: level 1 if STAT6; otherwise 0
   inputs: STAT6 (activates)
- Arg1: level 1 if STAT6 and KLF4; otherwise 0
   inputs: STAT6 (activates), PI3K (activates), KLF4 (activates)
- CD200R: level 1 if STAT6; otherwise 0
   inputs: STAT6 (activates)
- CCL18: level 1 if STAT6 and not STAT1; otherwise 0
   inputs: STAT6 (activates), STAT1 (inhibits)
- CCL17: level 1 if IRF4 or IGF1R; otherwise 0
   inputs: IGF1R (activates), IRF4 (activates)
- CCL22: level 1 if IRF4 or IGF1R; otherwise 0
   inputs: IGF1R (activates), IRF4 (activates)
- CD206: level 1 if KLF4 or STAT3; otherwise 0
   inputs: STAT3 (activates), KLF4 (activates)
- IL10: level 1 if (STAT3 or cMaf or ERK or PPARG or AP1) and not IRF5; otherwise 0
   inputs: SNAIL (activates), STAT3 (activates), PPARG (activates), AP1 (activates), IRF5 (inhibits), cMET (activates), ERK (activates), cMaf (activates)
- STAT3: level 1 if (IL10R or EP4R or IL6R) and not STAT5; otherwise 0
   inputs: IGF1R (activates), SOCS3 (inhibits), STAT5 (inhibits), PI3K (activates), IL6R (activates), SOCS1 (inhibits), EP4R (activates), IL10R (activates)
- TGFb: level 1 if STAT3 or cMET; otherwise 0
   inputs: STAT3 (activates), cMET (activates)
- CD163: level 1 if STAT3; otherwise 0
   inputs: STAT3 (activates)
- cPLA2a: level 1 if (ERK or JNK or MNK1 or NFkB or p38) and Ca2; otherwise 0
   inputs: Ca2 (activates), JNK (activates), ERK (activates), NFkB (activates), MNK1 (activates), p38 (activates)
- PGE2: level 1 if COX2 and cPLA2a; otherwise 0
   inputs: cPLA2a (activates), COX2 (activates)
- COX2: level 1 if (AP1 or ERK or cPLA2a) and NFkB and not PPARG; otherwise 0
   inputs: cPLA2a (activates), PPARG (inhibits), AP1 (activates), ERK (activates), NFkB (activates)
- Ca2: level 1 if P2R; otherwise 0
   inputs: P2R (activates)
- cMET: level 1 if HGF_e; otherwise 0
   inputs: Hepatocyte growth factor (activates)
- PI3K: level 1 if cMET or TGFR or IGF1R; otherwise 0
   inputs: IGF1R (activates), TGFR (activates), cMET (activates)
- TGFR: level 1 if TGFb_e; otherwise 0
   inputs: Transforming growth factor beta-1 (activates)
- SNAIL: level 1 if PI3K; otherwise 0
   inputs: PI3K (activates)
- VEGFR: level 1 if VEGF_e or PlGF; otherwise 0
   inputs: Placental growth factor (activates), Vascular endothelial growth factor (activates)
- PDL1: level 1 if VEGFR; otherwise 0
   inputs: VEGFR (activates)
- VEGF: level 1 if STAT3; otherwise 0
   inputs: STAT3 (activates)
- IL8: level 1 if VEGFR; otherwise 0
   inputs: VEGFR (activates)
- IGF1: level 1 if IL4RA; otherwise 0
   inputs: IL4RA (activates)
- IGF1R: level 1 if IGF1_e; otherwise 0
   inputs: Insulin-like growth factor 1 (activates)
- HGF: level 1 if PGE2; otherwise 0
   inputs: PGE2 (activates)